Pathway: IMP biosynthesis via de novo pathway
Organism: Methanoregula boonei (strain DSM 21154 / JCM 14090 / 6A8)

Class: Purine metabolism

Sub-pathway: 5-amino-1-(5-phospho-D-ribosyl)imidazole-4-carboxamide from 5-amino-1-(5-phospho-D-ribosyl)imidazole-4-carboxylate
Step 1 of 2: Phosphoribosylaminoimidazole-succinocarboxamide synthase, gene purC (Mboo_2202), UniProt A7IAF5, EC 6.3.2.6
  5-amino-1-(5-phospho-D-ribosyl)imidazole-4-carboxylate + L-aspartate + ATP = (2S)-2-[5-amino-1-(5-phospho-beta-D-ribosyl)imidazole-4-carboxamido]succinate + ADP + phosphate + 2 H(+) [RHEA:22628]
  Evidence for the pathway: by sequence model

Sub-pathway: N(1)-(5-phospho-D-ribosyl)glycinamide from 5-phospho-alpha-D-ribose 1-diphosphate
Step 2 of 2: Phosphoribosylamine--glycine ligase, gene purD (Mboo_0840), UniProt A7I6J7, EC 6.3.4.13
  5-phospho-beta-D-ribosylamine + glycine + ATP = N(1)-(5-phospho-beta-D-ribosyl)glycinamide + ADP + phosphate + H(+) [RHEA:17453]
  Cofactors: Mg(2+), Mn(2+)
  Evidence for the pathway: by sequence model
